Relations of Homo sapiens EHMT1 in Recon X, through Pathway Commons
The pairs below are inferred automatically from reactions and complexes. Any citations are for those, not for the pair itself.

EHMT1 catalyses a step that follows the step catalysed by DOT1L [PMID 14765126]; EHMT2 [PMID 14765126]; KMT5A [PMID 14765126]; SETD7 [PMID 14765126]; SETDB1 [PMID 14765126]; SETDB2 [PMID 14765126]; SUV39H1 [PMID 14765126]; SUV39H2 [PMID 14765126].
EHMT1 catalyses a step that precedes the step catalysed by DOT1L [PMID 14765126]; EHMT2 [PMID 14765126]; KMT5A [PMID 14765126]; SETD7 [PMID 14765126]; SETDB1 [PMID 14765126]; SETDB2 [PMID 14765126]; SUV39H1 [PMID 14765126]; SUV39H2 [PMID 14765126].
EHMT1 controls consumption of Peptidyl-L-lysine [PMID 14765126]; Protein N6,N6-dimethyl-L-lysine [PMID 14765126]; S-adenosyl-L-methionine [PMID 14765126].
EHMT1 controls production of Protein N6,N6,N6-trimethyl-L-lysine [PMID 14765126]; Protein N6,N6-dimethyl-L-lysine [PMID 14765126]; S-adenosyl-L-homocysteine [PMID 14765126].